# yccX, weak acylphosphatase (Escherichia coli K-12)

Lipid-related gene in the LIPID MAPS Proteome Database (LMP007681). Gene ID 945304. UniProt P0AB65.

Synonyms: ECK0959; JW5131
Summary: yccX encodes an acylphosphatase with relatively low catalytic efficiency, but very high structural stability. [More information is available at EcoCyc: G6502].
Biophysicochemical Properties: Kinetic parameters: KM=0.54 mM for benzoylphosphate {ECO:0000269 PubMed:17134700}; pH dependence: Optimum pH is 5.2-6.5. {ECO:0000269 PubMed:17134700}; Temperature dependence: Thermostable. Retains 85-90 % of its activity after 3 hours of incubation at 90 degrees Celsius. {ECO:0000269 PubMed:17134700};
Catalytic Activity: An acylphosphate + H(2)O = a carboxylate + phosphate. {ECO:0000255 HAMAP-Rule:MF_01450, ECO:0000269 PubMed:17134700}.
Similarity: Belongs to the acylphosphatase family. {ECO:0000255 HAMAP-Rule:MF_01450}.
Similarity: Contains 1 acylphosphatase-like domain. {ECO:0000255 HAMAP-Rule:MF_01450}.
KEGG pathways: Aminobenzoate degradation; Microbial metabolism in diverse environments; Pyruvate metabolism
GO function: acylphosphatase activity (IDA)
GO process: metabolic process (IDA); response to heat (IMP)
Domains: Acylphosphatase; Acylphosphatase_bac; Acylphosphatase_CS; Acylphosphatase-like_dom